pyridine-2-aldoxime
Homo sapiens, Comparative Toxicogenomics Database, MeSH C060977

Pyridine-2-aldoxime analog results in decreased activity of protein:
- ACHE (PMID 26210933)

Interactions in context:
- pyridine-2-aldoxime analog inhibits the reaction [cyclohexyl methylphosphonofluoridate results in decreased activity of ACHE protein] (PMID 26210933)
- pyridine-2-aldoxime analog inhibits the reaction [Paraoxon results in decreased activity of ACHE protein] (PMID 26210933)
- pyridine-2-aldoxime analog inhibits the reaction [tabun results in decreased activity of ACHE protein] (PMID 26210933)
